Reactions recorded in ECMDB (Escherichia coli K-12 MG1655)

L-Serine + Indoleglycerol phosphate + Indole <=> L-Tryptophan + D-Glyceraldehyde 3-phosphate + Water (R02722)
Adenosine triphosphate + Cob(I)yrinate a,c diamide + Cobinamide <=> Triphosphate + Adenosyl cobyrinate a,c diamide + Adenosyl cobinamide (R05220)
Acyl-[acyl-carrier protein] + NAD <=> trans-2,3-Dehydroacyl-[acyl-carrier protein] + NADH + Hydrogen ion (R01403)
Primary amine + Water + Oxygen <=> Aldehyde + Ammonia + Hydrogen peroxide (R01853)
Primary alcohol + NAD + Secondary alcohol <=> Aldehyde + NADH + Hydrogen ion + Ketone (R00623)
L-Malic acid + NAD + Oxalacetic acid <=> Pyruvic acid + Carbon dioxide + NADH (R00214)
D-Alanyl-D-alanine + Water <=> D-Alanine (R07651)
Adenosine triphosphate + Protein <=> ADP + Phosphoprotein (R00162)
L-Gulonate + NAD <=> D-Fructuronate + NADH + Hydrogen ion (R10848)
Cholic acid + NAD <=> NADH + Hydrogen ion (R02792)
Deoxyuridine + Phosphate <=> Deoxyribose 1-phosphate + Uracil (R02484; PMID 21988831)
Pyridoxamine 5'-phosphate + Water + Oxygen + Pyridoxine 5'-phosphate <=> Pyridoxal 5'-phosphate + Ammonia + Hydrogen peroxide (R00277)
Adenosine triphosphate + 1,6-Anhydro-N-acetyl-beta-muramate + Water <=> ADP + N-Acetylmuramic acid 6-phosphate (R09640)
Peptide-L-methionine + Thioredoxin disulfide + Water <=> Peptide-L-methionine (R)-S-oxide + Thioredoxin (R07607)
Adenosine triphosphate + Long-chain fatty acid + Coenzyme A <=> Adenosine monophosphate + Pyrophosphate + Acyl-CoA (R00390)
Protein glutamate methyl ester + Water <=> Protein glutamate + Methanol (R02624)
S-Adenosylmethionine + Protein glutamate <=> S-Adenosylhomocysteine + Protein glutamate methyl ester (R02623)
S-Adenosylmethionine <=> S-Adenosylhomocysteine + DNA 5-methylcytosine (R00380)
Adenosine triphosphate + Hydrogen ion + Nicotinamide ribotide + NMN <=> NAD + Pyrophosphate (R00137; PMID 21988831)
Adenosylcobinamide-GDP + N1-(alpha-D-ribosyl)-5,6-dimethyl-benzimidazole + N1-(5-Phospho-a-D-ribosyl)-5,6-dimethylbenzimidazole <=> Guanosine monophosphate + Adenosylcobalamin + Adenosylcobalamin 5'-phosphate (R05223)
Adenosine triphosphate + Guanosine triphosphate + Adenosyl cobinamide <=> Adenosyl cobinamide phosphate + ADP + Guanosine diphosphate (R05221, R06558)
NAD + Galactitol 1-phosphate <=> L-Tagatose-6-phosphate + NADH + Hydrogen ion (R05147)
Guanosine triphosphate + Water <=> Formic acid + Dihydroneopterin triphosphate (R00424)
Pyrimidine nucleoside + Water <=> Ribose + Pyrimidine (R02172)
Adenosine triphosphate + Pseudouridine <=> ADP + Pseudouridine 5'-phosphate (R03315)
L-Malic acid + Quinone <=> Oxalacetic acid + Hydroquinone (R00361)
Glycerophosphodiester + Water <=> Alcohol + Glycerol 3-phosphate (R00857)
NADH + Ubiquinone-1 <=> NAD + Ubiquinol-8 (R02163)
Acyl-[acyl-carrier protein] + Malonyl-[acyl-carrier protein] <=> 3-Oxoacyl-[acyl-carrier protein] + Carbon dioxide + Acyl-carrier protein (R02768)
(3S)-3-Hydroxyacyl-CoA + NAD <=> 3-Oxoacyl-CoA + NADH + Hydrogen ion (R01778)
Acetyl-CoA + Oxalic acid <=> Acetic acid + Oxalyl-CoA (R10614)
NAD + DNA <=> Adenosine monophosphate + NMN (R00382)
L-Malic acid + NADP + Oxalacetic acid <=> Pyruvic acid + Carbon dioxide + NADPH (R00216)
Adenosine triphosphate + Xanthylic acid + L-Glutamine + Water + Ammonia <=> Adenosine monophosphate + Pyrophosphate + Guanosine monophosphate + L-Glutamate (R01231)
Adenosine triphosphate + NDP <=> ADP + Nucleoside triphosphate (R00331)
NMN + Water <=> Nicotinamide ribotide + Ammonia (R02322)
S-Adenosylmethionine + Protein L-isoaspartate <=> S-Adenosylhomocysteine + Protein L-isoaspartate methyl ester (R04190)
(R)-Propane-1,2-diol + (S)-Propane-1,2-diol + NAD <=> D-Lactaldehyde + (S)-Lactaldehyde + NADH + Hydrogen ion (R02258, R03080)
3-Phospho-D-glycerate + NAD + D-2-Hydroxyglutaric acid <=> Phosphohydroxypyruvic acid + NADH + Hydrogen ion + alpha-Ketoglutarate (R01513)
(S)-2-Hydroxyacid + Oxygen <=> 2-Oxo acid + Hydrogen peroxide (R01341)
Adenosine triphosphate <=> Pyrophosphate (R03473)
Guanosine triphosphate + Water => Guanosine monophosphate + Hydrogen ion + Pyrophosphate (R00426; PMID 21988831)
Triphosphate + Water <=> Pyrophosphate + Phosphate (R00138)
L-Threonylcarbamoyladenylate <=> Adenosine monophosphate (R10648)
Adenosine triphosphate + N-Acyl-D-mannosamine <=> ADP + N-Acyl-D-mannosamine 6-phosphate (R02650)
L-Threonine + Adenosine triphosphate + Hydrogen carbonate <=> L-Threonylcarbamoyladenylate + Pyrophosphate + Water (R10463)
Adenosine triphosphate + RNA 3'-terminal-phosphate <=> Adenosine monophosphate + Pyrophosphate + RNA terminal-2',3'-cyclic-phosphate (R04274)
Adenosine triphosphate + RNA <=> Adenosine monophosphate + Pyrophosphate (R07640)
Ferrocytochrome c + Hydrogen peroxide <=> Ferricytochrome c + Water (R00017)
UDP-Glucose <=> Uridine 5'-diphosphate (R02889, R06023)
Glycerol 3-phosphate + NAD + NADP <=> Dihydroxyacetone phosphate + NADH + NADPH + Hydrogen ion (R00842, R00844)
Aryl sulfate + Water <=> Phenol + Sulfate (R01243)
Acyl-CoA + Acetyl-CoA <=> Coenzyme A + 3-Oxoacyl-CoA (R00391)
Sulfoquinovose <=> 6-Deoxy-6-sulfo-D-fructose (R10765)
6-Deoxy-6-sulfo-D-fructose 1-phosphate <=> Dihydroxyacetone phosphate + 2-Hydroxy-3-oxopropane-1-sulfonate (R10760)
4-Hydroxybutanoic acid + NAD <=> Succinic acid semialdehyde + NADH + Hydrogen ion (R01644)
Adenosine triphosphate + L-Homoserine <=> ADP + Hydrogen ion + O-Phosphohomoserine (R01771; PMID 22102590, 21988831)
Reduced ferredoxin + NADP + Hydrogen ion <=> Oxidized ferredoxin + NADPH (R01195)
Geranyl-PP + 1,4-Dihydroxy-2-naphthoic acid <=> Demethylmenaquinol + Pyrophosphate + Carbon dioxide (R10757)
L-Tyrosine + S-Adenosylmethionine + NADPH <=> 2-iminoacetate + p-Cresol + 5'-Deoxyadenosine + L-Methionine + NADP + Hydrogen ion (R10246)